Secondary metabolite biosynthesis in Hypocrea virens (strain Gv29-8 / FGSC 10586) (Gliocladium virens) (Trichoderma virens)

Class: Secondary metabolite biosynthesis

Member: Highly reducing polyketide synthase virA, gene virA, UniProt G9N4B2, EC 2.3.1.-
  Function: Highly reducing polyketide synthase; part of the gene cluster that mediates the biosynthesis of virensols and trichoxide, fungal natural products that contain or are derived from a salicylaldehyde core (PubMed:31790246). The pathway begins with the synthesis of the reduced chain in virensol C by the highly reducing polyketide synthase virA via condensation of one acetate and 8 malonate units (PubMed:31790246). VirA has interesting programming rules since the first 2 ketides are fully reduced, the 3 following ketides undergo beta-dehydration, and the last 3 ketides are only reduced to beta-hydroxys to yield the trihydroxy portion (PubMed:31790246). The production of aldehyde virensol C by virA alone is surprising, since virA does not contain a reductase (R) domain that is typically associated with reductive product release in HRPKS (PubMed:31790246). The cupin-domain enzyme virC is involved in enhancing virA product turnover (PubMed:31790246). The short-chain dehydrogenase virB then oxidizes the C-7 alcohol of virensol C to a ketone, yielding virensol D (PubMed:31790246). Virensol D is further transformed to salicylaldehyde 5-deoxyaurocitrin by the short-chain dehydrogenase virD (PubMed:31790246). VirD catalyzes the dehydrogenation of C-3 to form the beta-ketone aldehyde, which is followed by the generation of the nucleophilic C-2 that is required for the intramolecular aldol condensation between C-2 and C-7, itself followed by dehydration and aromatization which leads to salicylaldehyde 5-deoxyaurocitrin (PubMed:31790246). While the dehydrogenation of virensol D is definitely catalyzed by virD, the aldol condensation and dehydration may be uncatalyzed or assisted by virD (PubMed:31790246). The short chain dehydrogenase virG then converts salicylaldehyde 5-deoxyaurocitrin into virensol B which is further hydroxylated by the cytochrome P450 monooxygenase virE to yield the hydroquinone virensol A (PubMed:31790246). VirI then may oxidize virensol A to form the quinone, while virH performs the epoxidation (PubMed:31790246). Finally, the two remaining short-chain dehydrogenases, virK and virL, are probably responsible for reducing the ketones to the corresponding alcohols to furnish the epoxycyclohexanol structure in trichoxide (PubMed:31790246).
  Evidence for the pathway: experimental (PMID:31790246)
Member: Short-chain dehydrogenase virB, gene virB, UniProt G9N4B1, EC 1.1.1.-
  Function: Short-chain dehydrogenase; part of the gene cluster that mediates the biosynthesis of virensols and trichoxide, fungal natural products that contain or are derived from a salicylaldehyde core (PubMed:31790246). The pathway begins with the synthesis of the reduced chain in virensol C by the highly reducing polyketide synthase virA via condensation of one acetate and 8 malonate units (PubMed:31790246). VirA has interesting programming rules since the first 2 ketides are fully reduced, the 3 following ketides undergo beta-dehydration, and the last 3 ketides are only reduced to beta-hydroxys to yield the trihydroxy portion (PubMed:31790246). The production of aldehyde virensol C by virA alone is surprising, since virA does not contain a reductase (R) domain that is typically associated with reductive product release in HRPKS (PubMed:31790246). The cupin-domain enzyme virC is involved in enhancing virA product turnover (PubMed:31790246). The short-chain dehydrogenase virB then oxidizes the C-7 alcohol of virensol C to a ketone, yielding virensol D (PubMed:31790246). Virensol D is further transformed to salicylaldehyde 5-deoxyaurocitrin by the short-chain dehydrogenase virD (PubMed:31790246). VirD catalyzes the dehydrogenation of C-3 to form the beta-ketone aldehyde, which is followed by the generation of the nucleophilic C-2 that is required for the intramolecular aldol condensation between C-2 and C-7, itself followed by dehydration and aromatization which leads to salicylaldehyde 5-deoxyaurocitrin (PubMed:31790246). While the dehydrogenation of virensol D is definitely catalyzed by virD, the aldol condensation and dehydration may be uncatalyzed or assisted by virD (PubMed:31790246). The short chain dehydrogenase virG then converts salicylaldehyde 5-deoxyaurocitrin into virensol B which is further hydroxylated by the cytochrome P450 monooxygenase virE to yield the hydroquinone virensol A (PubMed:31790246). VirI then may oxidize virensol A to form the quinone, while virH performs the epoxidation (PubMed:31790246). Finally, the two remaining short-chain dehydrogenases, virK and virL, are probably responsible for reducing the ketones to the corresponding alcohols to furnish the epoxycyclohexanol structure in trichoxide (PubMed:31790246).
  Evidence for the pathway: experimental (PMID:31790246)
Member: Cupin-domain-containing oxidoreductase virC, gene virC, UniProt G9N4B0, EC 1.-.-.-
  Function: Cupin-domain-containing oxidoreductase; part of the gene cluster that mediates the biosynthesis of virensols and trichoxide, fungal natural products that contain or are derived from a salicylaldehyde core (PubMed:31790246). The pathway begins with the synthesis of the reduced chain in virensol C by the highly reducing polyketide synthase virA via condensation of one acetate and 8 malonate units (PubMed:31790246). VirA has interesting programming rules since the first 2 ketides are fully reduced, the 3 following ketides undergo beta-dehydration, and the last 3 ketides are only reduced to beta-hydroxys to yield the trihydroxy portion (PubMed:31790246). The production of aldehyde virensol C by virA alone is surprising, since virA does not contain a reductase (R) domain that is typically associated with reductive product release in HRPKS (PubMed:31790246). The cupin-domain enzyme virC is involved in enhancing virA product turnover (PubMed:31790246). The short-chain dehydrogenase virB then oxidizes the C-7 alcohol of virensol C to a ketone, yielding virensol D (PubMed:31790246). Virensol D is further transformed to salicylaldehyde 5-deoxyaurocitrin by the short-chain dehydrogenase virD (PubMed:31790246). VirD catalyzes the dehydrogenation of C-3 to form the beta-ketone aldehyde, which is followed by the generation of the nucleophilic C-2 that is required for the intramolecular aldol condensation between C-2 and C-7, itself followed by dehydration and aromatization which leads to salicylaldehyde 5-deoxyaurocitrin (PubMed:31790246). While the dehydrogenation of virensol D is definitely catalyzed by virD, the aldol condensation and dehydration may be uncatalyzed or assisted by virD (PubMed:31790246). The short chain dehydrogenase virG then converts salicylaldehyde 5-deoxyaurocitrin into virensol B which is further hydroxylated by the cytochrome P450 monooxygenase virE to yield the hydroquinone virensol A (PubMed:31790246). VirI then may oxidize virensol A to form the quinone, while virH performs the epoxidation (PubMed:31790246). Finally, the two remaining short-chain dehydrogenases, virK and virL, are probably responsible for reducing the ketones to the corresponding alcohols to furnish the epoxycyclohexanol structure in trichoxide (PubMed:31790246).
  Evidence for the pathway: experimental (PMID:31790246)
Member: Short-chain dehydrogenase virD, gene virD, UniProt G9N4A9, EC 1.1.1.-
  Function: Short-chain dehydrogenase; part of the gene cluster that mediates the biosynthesis of virensols and trichoxide, fungal natural products that contain or are derived from a salicylaldehyde core (PubMed:31790246). The pathway begins with the synthesis of the reduced chain in virensol C by the highly reducing polyketide synthase virA via condensation of one acetate and 8 malonate units (PubMed:31790246). VirA has interesting programming rules since the first 2 ketides are fully reduced, the 3 following ketides undergo beta-dehydration, and the last 3 ketides are only reduced to beta-hydroxys to yield the trihydroxy portion (PubMed:31790246). The production of aldehyde virensol C by virA alone is surprising, since virA does not contain a reductase (R) domain that is typically associated with reductive product release in HRPKS (PubMed:31790246). The cupin-domain enzyme virC is involved in enhancing virA product turnover (PubMed:31790246). The short-chain dehydrogenase virB then oxidizes the C-7 alcohol of virensol C to a ketone, yielding virensol D (PubMed:31790246). Virensol D is further transformed to salicylaldehyde 5-deoxyaurocitrin by the short-chain dehydrogenase virD (PubMed:31790246). VirD catalyzes the dehydrogenation of C-3 to form the beta-ketone aldehyde, which is followed by the generation of the nucleophilic C-2 that is required for the intramolecular aldol condensation between C-2 and C-7, itself followed by dehydration and aromatization which leads to salicylaldehyde 5-deoxyaurocitrin (PubMed:31790246). While the dehydrogenation of virensol D is definitely catalyzed by virD, the aldol condensation and dehydration may be uncatalyzed or assisted by virD (PubMed:31790246). The short chain dehydrogenase virG then converts salicylaldehyde 5-deoxyaurocitrin into virensol B which is further hydroxylated by the cytochrome P450 monooxygenase virE to yield the hydroquinone virensol A (PubMed:31790246). VirI then may oxidize virensol A to form the quinone, while virH performs the epoxidation (PubMed:31790246). Finally, the two remaining short-chain dehydrogenases, virK and virL, are probably responsible for reducing the ketones to the corresponding alcohols to furnish the epoxycyclohexanol structure in trichoxide (PubMed:31790246).
  Evidence for the pathway: experimental (PMID:31790246)
Member: Cytochrome P450 monooxygenase virE, gene virE, UniProt G9N4A8, EC 1.-.-.-
  Cofactors: heme
  Function: Cytochrome P450 monooxygenase; part of the gene cluster that mediates the biosynthesis of virensols and trichoxide, fungal natural products that contain or are derived from a salicylaldehyde core (PubMed:31790246). The pathway begins with the synthesis of the reduced chain in virensol C by the highly reducing polyketide synthase virA via condensation of one acetate and 8 malonate units (PubMed:31790246). VirA has interesting programming rules since the first 2 ketides are fully reduced, the 3 following ketides undergo beta-dehydration, and the last 3 ketides are only reduced to beta-hydroxys to yield the trihydroxy portion (PubMed:31790246). The production of aldehyde virensol C by virA alone is surprising, since virA does not contain a reductase (R) domain that is typically associated with reductive product release in HRPKS (PubMed:31790246). The cupin-domain enzyme virC is involved in enhancing virA product turnover (PubMed:31790246). The short-chain dehydrogenase virB then oxidizes the C-7 alcohol of virensol C to a ketone, yielding virensol D (PubMed:31790246). Virensol D is further transformed to salicylaldehyde 5-deoxyaurocitrin by the short-chain dehydrogenase virD (PubMed:31790246). VirD catalyzes the dehydrogenation of C-3 to form the beta-ketone aldehyde, which is followed by the generation of the nucleophilic C-2 that is required for the intramolecular aldol condensation between C-2 and C-7, itself followed by dehydration and aromatization which leads to salicylaldehyde 5-deoxyaurocitrin (PubMed:31790246). While the dehydrogenation of virensol D is definitely catalyzed by virD, the aldol condensation and dehydration may be uncatalyzed or assisted by virD (PubMed:31790246). The short chain dehydrogenase virG then converts salicylaldehyde 5-deoxyaurocitrin into virensol B which is further hydroxylated by the cytochrome P450 monooxygenase virE to yield the hydroquinone virensol A (PubMed:31790246). VirI then may oxidize virensol A to form the quinone, while virH performs the epoxidation (PubMed:31790246). Finally, the two remaining short-chain dehydrogenases, virK and virL, are probably responsible for reducing the ketones to the corresponding alcohols to furnish the epoxycyclohexanol structure in trichoxide (PubMed:31790246).
  Evidence for the pathway: experimental (PMID:31790246)
Member: FAD-linked oxidoreductase virF, gene virF, UniProt G9N4A7, EC 1.-.-.-
  Cofactors: FAD
  Function: FAD-linked oxidoreductase; part of the gene cluster that mediates the biosynthesis of virensols and trichoxide, fungal natural products that contain or are derived from a salicylaldehyde core (PubMed:31790246). The pathway begins with the synthesis of the reduced chain in virensol C by the highly reducing polyketide synthase virA via condensation of one acetate and 8 malonate units (PubMed:31790246). VirA has interesting programming rules since the first 2 ketides are fully reduced, the 3 following ketides undergo beta-dehydration, and the last 3 ketides are only reduced to beta-hydroxys to yield the trihydroxy portion (PubMed:31790246). The production of aldehyde virensol C by virA alone is surprising, since virA does not contain a reductase (R) domain that is typically associated with reductive product release in HRPKS (PubMed:31790246). The cupin-domain enzyme virC is involved in enhancing virA product turnover (PubMed:31790246). The short-chain dehydrogenase virB then oxidizes the C-7 alcohol of virensol C to a ketone, yielding virensol D (PubMed:31790246). Virensol D is further transformed to salicylaldehyde 5-deoxyaurocitrin by the short-chain dehydrogenase virD (PubMed:31790246). VirD catalyzes the dehydrogenation of C-3 to form the beta-ketone aldehyde, which is followed by the generation of the nucleophilic C-2 that is required for the intramolecular aldol condensation between C-2 and C-7, itself followed by dehydration and aromatization which leads to salicylaldehyde 5-deoxyaurocitrin (PubMed:31790246). While the dehydrogenation of virensol D is definitely catalyzed by virD, the aldol condensation and dehydration may be uncatalyzed or assisted by virD (PubMed:31790246). The short chain dehydrogenase virG then converts salicylaldehyde 5-deoxyaurocitrin into virensol B which is further hydroxylated by the cytochrome P450 monooxygenase virE to yield the hydroquinone virensol A (PubMed:31790246). VirI then may oxidize virensol A to form the quinone, while virH performs the epoxidation (PubMed:31790246). Finally, the two remaining short-chain dehydrogenases, virK and virL, are probably responsible for reducing the ketones to the corresponding alcohols to furnish the epoxycyclohexanol structure in trichoxide (PubMed:31790246).
  Evidence for the pathway: experimental (PMID:31790246)
Member: Short chain dehydrogenase virG, gene virG, UniProt G9N4A6, EC 1.1.1.-
  Function: Short chain dehydrogenase; part of the gene cluster that mediates the biosynthesis of virensols and trichoxide, fungal natural products that contain or are derived from a salicylaldehyde core (PubMed:31790246). The pathway begins with the synthesis of the reduced chain in virensol C by the highly reducing polyketide synthase virA via condensation of one acetate and 8 malonate units (PubMed:31790246). VirA has interesting programming rules since the first 2 ketides are fully reduced, the 3 following ketides undergo beta-dehydration, and the last 3 ketides are only reduced to beta-hydroxys to yield the trihydroxy portion (PubMed:31790246). The production of aldehyde virensol C by virA alone is surprising, since virA does not contain a reductase (R) domain that is typically associated with reductive product release in HRPKS (PubMed:31790246). The cupin-domain enzyme virC is involved in enhancing virA product turnover (PubMed:31790246). The short-chain dehydrogenase virB then oxidizes the C-7 alcohol of virensol C to a ketone, yielding virensol D (PubMed:31790246). Virensol D is further transformed to salicylaldehyde 5-deoxyaurocitrin by the short-chain dehydrogenase virD (PubMed:31790246). VirD catalyzes the dehydrogenation of C-3 to form the beta-ketone aldehyde, which is followed by the generation of the nucleophilic C-2 that is required for the intramolecular aldol condensation between C-2 and C-7, itself followed by dehydration and aromatization which leads to salicylaldehyde 5-deoxyaurocitrin (PubMed:31790246). While the dehydrogenation of virensol D is definitely catalyzed by virD, the aldol condensation and dehydration may be uncatalyzed or assisted by virD (PubMed:31790246). The short chain dehydrogenase virG then converts salicylaldehyde 5-deoxyaurocitrin into virensol B which is further hydroxylated by the cytochrome P450 monooxygenase virE to yield the hydroquinone virensol A (PubMed:31790246). VirI then may oxidize virensol A to form the quinone, while virH performs the epoxidation (PubMed:31790246). Finally, the two remaining short-chain dehydrogenases, virK and virL, are probably responsible for reducing the ketones to the corresponding alcohols to furnish the epoxycyclohexanol structure in trichoxide (PubMed:31790246).
  Evidence for the pathway: experimental (PMID:31790246)
Member: Probable oxidoreductase virH, gene virH, UniProt G9N4A5, EC 1.-.-.-
  Function: Probable oxidoreductase; part of the gene cluster that mediates the biosynthesis of virensols and trichoxide, fungal natural products that contain or are derived from a salicylaldehyde core (PubMed:31790246). The pathway begins with the synthesis of the reduced chain in virensol C by the highly reducing polyketide synthase virA via condensation of one acetate and 8 malonate units (PubMed:31790246). VirA has interesting programming rules since the first 2 ketides are fully reduced, the 3 following ketides undergo beta-dehydration, and the last 3 ketides are only reduced to beta-hydroxys to yield the trihydroxy portion (PubMed:31790246). The production of aldehyde virensol C by virA alone is surprising, since virA does not contain a reductase (R) domain that is typically associated with reductive product release in HRPKS (PubMed:31790246). The cupin-domain enzyme virC is involved in enhancing virA product turnover (PubMed:31790246). The short-chain dehydrogenase virB then oxidizes the C-7 alcohol of virensol C to a ketone, yielding virensol D (PubMed:31790246). Virensol D is further transformed to salicylaldehyde 5-deoxyaurocitrin by the short-chain dehydrogenase virD (PubMed:31790246). VirD catalyzes the dehydrogenation of C-3 to form the beta-ketone aldehyde, which is followed by the generation of the nucleophilic C-2 that is required for the intramolecular aldol condensation between C-2 and C-7, itself followed by dehydration and aromatization which leads to salicylaldehyde 5-deoxyaurocitrin (PubMed:31790246). While the dehydrogenation of virensol D is definitely catalyzed by virD, the aldol condensation and dehydration may be uncatalyzed or assisted by virD (PubMed:31790246). The short chain dehydrogenase virG then converts salicylaldehyde 5-deoxyaurocitrin into virensol B which is further hydroxylated by the cytochrome P450 monooxygenase virE to yield the hydroquinone virensol A (PubMed:31790246). VirI then may oxidize virensol A to form the quinone, while virH performs the epoxidation (PubMed:31790246). Finally, the two remaining short-chain dehydrogenases, virK and virL, are probably responsible for reducing the ketones to the corresponding alcohols to furnish the epoxycyclohexanol structure in trichoxide (PubMed:31790246).
  Evidence for the pathway: experimental (PMID:31790246)
Member: FAD-linked oxidoreductase virI, gene virI, UniProt G9N4A4, EC 1.-.-.-
  Cofactors: FAD
  Function: FAD-linked oxidoreductase; part of the gene cluster that mediates the biosynthesis of virensols and trichoxide, fungal natural products that contain or are derived from a salicylaldehyde core (PubMed:31790246). The pathway begins with the synthesis of the reduced chain in virensol C by the highly reducing polyketide synthase virA via condensation of one acetate and 8 malonate units (PubMed:31790246). VirA has interesting programming rules since the first 2 ketides are fully reduced, the 3 following ketides undergo beta-dehydration, and the last 3 ketides are only reduced to beta-hydroxys to yield the trihydroxy portion (PubMed:31790246). The production of aldehyde virensol C by virA alone is surprising, since virA does not contain a reductase (R) domain that is typically associated with reductive product release in HRPKS (PubMed:31790246). The cupin-domain enzyme virC is involved in enhancing virA product turnover (PubMed:31790246). The short-chain dehydrogenase virB then oxidizes the C-7 alcohol of virensol C to a ketone, yielding virensol D (PubMed:31790246). Virensol D is further transformed to salicylaldehyde 5-deoxyaurocitrin by the short-chain dehydrogenase virD (PubMed:31790246). VirD catalyzes the dehydrogenation of C-3 to form the beta-ketone aldehyde, which is followed by the generation of the nucleophilic C-2 that is required for the intramolecular aldol condensation between C-2 and C-7, itself followed by dehydration and aromatization which leads to salicylaldehyde 5-deoxyaurocitrin (PubMed:31790246). While the dehydrogenation of virensol D is definitely catalyzed by virD, the aldol condensation and dehydration may be uncatalyzed or assisted by virD (PubMed:31790246). The short chain dehydrogenase virG then converts salicylaldehyde 5-deoxyaurocitrin into virensol B which is further hydroxylated by the cytochrome P450 monooxygenase virE to yield the hydroquinone virensol A (PubMed:31790246). VirI then may oxidize virensol A to form the quinone, while virH performs the epoxidation (PubMed:31790246). Finally, the two remaining short-chain dehydrogenases, virK and virL, are probably responsible for reducing the ketones to the corresponding alcohols to furnish the epoxycyclohexanol structure in trichoxide (PubMed:31790246).
  Evidence for the pathway: experimental (PMID:31790246)
Member: Short chain dehydrogenase virK, gene virK, UniProt G9N4A2, EC 1.-.-.-
  Function: Short chain dehydrogenase; part of the gene cluster that mediates the biosynthesis of virensols and trichoxide, fungal natural products that contain or are derived from a salicylaldehyde core (PubMed:31790246). The pathway begins with the synthesis of the reduced chain in virensol C by the highly reducing polyketide synthase virA via condensation of one acetate and 8 malonate units (PubMed:31790246). VirA has interesting programming rules since the first 2 ketides are fully reduced, the 3 following ketides undergo beta-dehydration, and the last 3 ketides are only reduced to beta-hydroxys to yield the trihydroxy portion (PubMed:31790246). The production of aldehyde virensol C by virA alone is surprising, since virA does not contain a reductase (R) domain that is typically associated with reductive product release in HRPKS (PubMed:31790246). The cupin-domain enzyme virC is involved in enhancing virA product turnover (PubMed:31790246). The short-chain dehydrogenase virB then oxidizes the C-7 alcohol of virensol C to a ketone, yielding virensol D (PubMed:31790246). Virensol D is further transformed to salicylaldehyde 5-deoxyaurocitrin by the short-chain dehydrogenase virD (PubMed:31790246). VirD catalyzes the dehydrogenation of C-3 to form the beta-ketone aldehyde, which is followed by the generation of the nucleophilic C-2 that is required for the intramolecular aldol condensation between C-2 and C-7, itself followed by dehydration and aromatization which leads to salicylaldehyde 5-deoxyaurocitrin (PubMed:31790246). While the dehydrogenation of virensol D is definitely catalyzed by virD, the aldol condensation and dehydration may be uncatalyzed or assisted by virD (PubMed:31790246). The short chain dehydrogenase virG then converts salicylaldehyde 5-deoxyaurocitrin into virensol B which is further hydroxylated by the cytochrome P450 monooxygenase virE to yield the hydroquinone virensol A (PubMed:31790246). VirI then may oxidize virensol A to form the quinone, while virH performs the epoxidation (PubMed:31790246). Finally, the two remaining short-chain dehydrogenases, virK and virL, are probably responsible for reducing the ketones to the corresponding alcohols to furnish the epoxycyclohexanol structure in trichoxide (PubMed:31790246).
  Evidence for the pathway: experimental (PMID:31790246)
Member: Short chain dehydrogenase virL, gene virL, UniProt G9N4A1, EC 1.1.1.-
  Function: Short chain dehydrogenase; part of the gene cluster that mediates the biosynthesis of virensols and trichoxide, fungal natural products that contain or are derived from a salicylaldehyde core (PubMed:31790246). The pathway begins with the synthesis of the reduced chain in virensol C by the highly reducing polyketide synthase virA via condensation of one acetate and 8 malonate units (PubMed:31790246). VirA has interesting programming rules since the first 2 ketides are fully reduced, the 3 following ketides undergo beta-dehydration, and the last 3 ketides are only reduced to beta-hydroxys to yield the trihydroxy portion (PubMed:31790246). The production of aldehyde virensol C by virA alone is surprising, since virA does not contain a reductase (R) domain that is typically associated with reductive product release in HRPKS (PubMed:31790246). The cupin-domain enzyme virC is involved in enhancing virA product turnover (PubMed:31790246). The short-chain dehydrogenase virB then oxidizes the C-7 alcohol of virensol C to a ketone, yielding virensol D (PubMed:31790246). Virensol D is further transformed to salicylaldehyde 5-deoxyaurocitrin by the short-chain dehydrogenase virD (PubMed:31790246). VirD catalyzes the dehydrogenation of C-3 to form the beta-ketone aldehyde, which is followed by the generation of the nucleophilic C-2 that is required for the intramolecular aldol condensation between C-2 and C-7, itself followed by dehydration and aromatization which leads to salicylaldehyde 5-deoxyaurocitrin (PubMed:31790246). While the dehydrogenation of virensol D is definitely catalyzed by virD, the aldol condensation and dehydration may be uncatalyzed or assisted by virD (PubMed:31790246). The short chain dehydrogenase virG then converts salicylaldehyde 5-deoxyaurocitrin into virensol B which is further hydroxylated by the cytochrome P450 monooxygenase virE to yield the hydroquinone virensol A (PubMed:31790246). VirI then may oxidize virensol A to form the quinone, while virH performs the epoxidation (PubMed:31790246). Finally, the two remaining short-chain dehydrogenases, virK and virL, are probably responsible for reducing the ketones to the corresponding alcohols to furnish the epoxycyclohexanol structure in trichoxide (PubMed:31790246).
  Evidence for the pathway: experimental (PMID:31790246)
